Potential mechanisms for the selected lipid species
Identification of plasma lipid species as promising diagnostic markers for prostate cancer. Xiaoli Chen, et al. BMC Med Inform Decis Mak. 2020;20(Suppl 9):223. PMC7513490, Fig. 5

The potential mechanisms for the selected lipid species. The lipid species in the glycerophospholipid metabolic pathway were labeled with different color: PC (blue), PE (yellow), PS (pink) and PA (red)
